EC 3.1.3.59: alkylacetylglycerophosphatase (BRENDA)
KEGG pathways: Ether lipid metabolism

Protein in Tetrahymena pyriformis: protozoan [Tellis 2000]
Natural substrates and products in Tetrahymena pyriformis: enzyme may be involved in the de novo production of platelet-activating factor biosynthesis [Tellis 2000]
Substrates and products in Tetrahymena pyriformis: 1-acyl-2-acetyl-sn-glycero-3-phosphate + H2O -> 1-acyl-2-acetyl-sn-glycerol + phosphate [Tellis 2000]; 1-alkyl-2-acetyl-sn-glycero-3-phosphate + H2O -> 1-alkyl-2-acetyl-sn-glycerol + phosphate (best substrate) [Tellis 2000]; 1-O-alkyl-2-acyl-sn-glycero-3-phosphocholine + H2O -> ? [Tellis 2000]; alkyl-glycerophosphate + H2O -> alkylglycerol + phosphate [Tellis 2000]; diacyl-glycerophosphate + H2O -> dialkylglycerol + phosphate (product: poor substrate) [Tellis 2000]
Activators (+) in Tetrahymena pyriformis: Tween 20 (20% increase of activity) [Tellis 2000]; Tween 80 (20% increase of activity) [Tellis 2000]
Inhibitors (-) in Tetrahymena pyriformis: 1-chloro-2,3-dinitrobenzene (pre-treatment of the membrane fraction with 5 mM for 15 min causes 30% inhibition) [Tellis 2000]; acyl-glycerolphosphate (38% inhibition in presence of 0.2 mM 1-alkyl-2-acetyl-sn-glycero-3-phosphate, mitochondrial fraction) [Tellis 2000]; alkyl-glycerolphosphate (58% inhibition in presence of 0.2 mM 1-alkyl-2-acetyl-sn-glycero-3-phosphate, mitochondrial fraction) [Tellis 2000]; Ca2+ [Tellis 2000]; dithiothreitol [Tellis 2000]; Mg2+ [Tellis 2000]; no inhibition: diacyl-glycerolphosphate, D-fructose-6-phosphate, 2-glycerophosphate, ATP, 1-alkyl-2-acetyl-sn-glycerol [Tellis 2000]; N-ethylmaleimide (pre-treatment of the membrane fraction with 5 mM for 15 min causes 30% inhibition) [Tellis 2000]; Nonidet (100% inhibition) [Tellis 2000]; SDS (100% inhibition) [Tellis 2000]; sodium deoxycholate (100% inhibition) [Tellis 2000]; Triton-X100 (0.2% causes 100% inhibition) [Tellis 2000]
KM in Tetrahymena pyriformis: 0.032 mM for 1-Alkyl-2-acetyl-sn-glycero-3-phosphate (pH 7.0, 37°C, mitochondrial and microsomal fractions) [Tellis 2000]
Specific activity in Tetrahymena pyriformis: 0.0031 µmol/min/mg (cytosol) [Tellis 2000]; 0.0159 µmol/min/mg (pellicle) [Tellis 2000]; 0.0164 µmol/min/mg (mitochondrion and microsome) [Tellis 2000]
Localisation in Tetrahymena pyriformis: cytosol (15% of the total activity) [Tellis 2000]; membrane [Tellis 2000]; microsome (20% of the total activity) [Tellis 2000]; mitochondrion (40% of the total activity) [Tellis 2000]; pellicle (20% of the total activity) [Tellis 2000]
pH optimum in Tetrahymena pyriformis: 7 (microsome and mitochondrion) [Tellis 2000]; 9 (microsome) [Tellis 2000]
Thermal stability in Tetrahymena pyriformis: 20-45 °C (stable) [Tellis 2000]
Storage in Tetrahymena pyriformis: -80°C, stable for 3 months [Tellis 2000]
Organic solvents in Tetrahymena pyriformis: EDTA and EGTA no affect on enzyme activity [Tellis 2000]

Protein in Rattus norvegicus: studied in [Lee 1986, Lee 1988, Snyder 1992]
Natural substrates and products in Rattus norvegicus: enzyme may be involved in the de novo production of platelet-activating factor biosynthesis [Snyder 1992]
Substrates and products in Rattus norvegicus: 1-alkyl-2-acetyl-sn-glycero-3-phosphate + H2O -> 1-alkyl-2-acetyl-sn-glycerol + phosphate [Lee 1986, Snyder 1992]; 1-alkyl-2-acetyl-sn-glycero-3-phosphate + H2O -> 1-alkyl-2-acetyl-sn-glycerol + phosphate (no substrate selectivity with regard to variations in alkyl chain length, C16:0 versus C18:0, at the sn-1 position or short chain acyl groups, C2:0 to C6:0 with the exception of C3:0, at the sn-2 position of the glycerol moiety) [Lee 1988]
Inhibitors (-) in Rattus norvegicus: Sodium fluoride [Lee 1986]; Sodium vanadate [Lee 1986]; Ca2+ (above 0.5 mM) [Lee 1988, Snyder 1992]; Mg2+ (above 0.5 mM) [Lee 1988, Snyder 1992]; deoxycholate [Snyder 1992]
KM in Rattus norvegicus: 0.0318 mM for 1-Alkyl-2-acetyl-sn-glycero-3-phosphate (pH 6.6-7.0, 37°C) [Lee 1988]
Localisation in Rattus norvegicus: microsome [Lee 1986]; microsome (53% of the total activity) [Lee 1988]; mitochondrion (28% of the total activity) [Lee 1988]
Source tissue in Rattus norvegicus: spleen [Lee 1986, Lee 1988, Snyder 1992]; brain [Lee 1988]; kidney (medulla and cortex) [Lee 1988]; lung [Lee 1988]
pH optimum in Rattus norvegicus: 6.6-7 (in homogenates and microsomal fractions of rat spleens, when ethanol is not included in the assay mixture) [Lee 1988, Snyder 1992]; 7.4 (microsomal fraction in 5% ethanol) [Lee 1988]
Temperature optimum in Rattus norvegicus: 37 °C (assay at) [Lee 1988]
Temperature range in Rattus norvegicus: rapid decline of activity above 37°C [Snyder 1992]
Thermal stability in Rattus norvegicus: 80 °C (activity destroyed) [Lee 1988, Snyder 1992]

References:
[Lee 1986] Lee, T.C.; Malone, B.; Snyder, F. A new de novo pathway for the formation of 1-alkyl-2-acetyl-sn-glycerols, precursors of platelet activating factor. Biochemical characterization of 1-alkyl-2-lyso-sn-glycero-3-P:acetyl-CoA acetyltransferase in rat spleen (1986), J. Biol. Chem., 261, 5373-5377.
[Lee 1988] Lee, T.C.; Malone, B.; Snyder, F. Formation of 1-alkyl-2-acetyl-sn-glycerols via the de novo biosynthetic pathway for platelet-activating factor. Characterization of 1-alkyl-2-acetyl-sn-glycero-3-phosphate phosphohydrolase in rat spleens (1988), J. Biol. Chem., 263, 1755-1760.
[Snyder 1992] Snyder, F.; Lee, T.c. 1-Alkyl-2-acetyl-sn-glycero-3-phosphate phosphatase (1992), Methods Enzymol., 209, 230-234.
[Tellis 2000] Tellis, C.; Lekka, M.E. 1-O-alkyl-2-acetyl-sn-glycero-3-phosphate:phosphohydrolase activity in Tetrahymena pyriformis (2000), J. Eukaryot. Microbiol., 47, 122-128.